Kinase or kinase group: CDK7 (cyclin dependent kinase 7)
Species: Homo sapiens
Database: Phospho.ELM

Substrates and sites (10):
- E2F1 (E2F transcription factor 1): S403 GLLPEEFISLSPPHEALDYHF; T433 DLFDCDFGDLTPLDF; PMID 10428966
- TP53 (tumor protein p53): S33 WKLLPENNVLSPLPSQAMDDL; S371 GSRAHSSHLKSKKGQSTSRHK; S376 SSHLKSKKGQSTSRHKKLMFK; S378 HLKSKKGQSTSRHKKLMFKTE; S392 KLMFKTEGPDSD; PMID 9372954, 9315650
- CDK7 (cyclin dependent kinase 7): S164 ADFGLAKSFGSPNRAYTHQVV; T170 KSFGSPNRAYTHQVVTRWYRA; PMID 11113184
- CILK1 (ciliogenesis associated kinase 1): T157 AREIRSKPPYTDYVSTRWYRA; PMID 15988018
- ESR1 (estrogen receptor 1): S118 LMLLHPPPQLSPFLQPHGQQV; PMID 10949034, 15461668, 12118371
- POU2F1 (POU class 2 homeobox 1): S385 GLSRRRKKRTSIETNIRVALE; PMID 9368058
- LASP1 (LIM and SH3 protein 1): S146 GEGMEPERRDSQDGSSYRRPL; PMID 12571245
- RARA (retinoic acid receptor alpha): S77 SSEEIVPSPPSPPPLPRIYKP; PMID 9230306
- CDK1 (cyclin dependent kinase 1): T161 RAFGIPIRVYTHEVVTLWYRS; PMID 8344251
- CDK4 (cyclin dependent kinase 4): T172 ARIYSYQMALTPVVVTLWYRA; PMID 8139570
